Pathway figure: TGFB response pathway
Paper: A microRNA gene expression signature predicts response to erlotinib in epithelial cancer cell lines and targets EMT. J L Bryant, et al. Br J Cancer. 2012 Jan 3;106(1):148-156. PMC3251842, F2
Automatic matches of the figure's words to Homo sapiens gene names (unchecked): MIR636, SMAD2, SMAD3, MIR224, TF, SMAD4, CDH1
Automatic matches of the figure's words to Mus musculus gene names (unchecked): Smad2, Smad3, Smad4, Cdh1

Caption: TGFβ response pathway. Highlighted are targets of the microRNAs that are members of the response signature.
